SAM regulon
Clostridium hiranonis DSM 13275, RegPrecise 3

Biological process: Methionine biosynthesis
Effector: S-adenosylmethionine
Regulator family: RF00162
Regulog: SAM - Clostridiaceae
Regulator type: RNA regulatory element
Size: 7 genes in 3 operons
Method: comparative genomics reconstruction; positions are relative to the first gene's start codon

Regulated operons:
Operon metN-metP-metQ
  Element: TCTTATCAAGAGAGG... at -203 (score 87.5)
  metN (CLOHIR_00307): Methionine ABC transporter ATP-binding protein
  metP (CLOHIR_00308): Methionine ABC transporter permease protein
  metQ (CLOHIR_00309): Methionine ABC transporter substrate-binding protein
Operon rhc-msd-metH
  Element: ACTTATCAAGAATCG... at -167 (score 20.7)
  rhc (CLOHIR_02203): S-ribosylhomocysteine lyase (EC 4.4.1.21) / Autoinducer-2 production protein LuxS
  msd (CLOHIR_02204): Methionine synthase activation domain (EC 2.1.1.13)
  metH (CLOHIR_02205): 5-methyltetrahydrofolate--homocysteine methyltransferase (EC 2.1.1.13)
Operon metK
  Element: CCTTATCAAGAGAGG... at -292 (score 96.8)
  metK (CLOHIR_00024): S-adenosylmethionine synthetase (EC 2.5.1.6)
